two-component system, LytTR family, sensor histidine kinase AlgZ
KEGG ortholog K08082
Symbol: algZ
EC: 2.7.13.3

Pathways
- Two-component system (map02020)

Functional classification
- KEGG Orthology (KO) > Brite Hierarchies > Protein families: metabolism > Protein kinases
- KEGG Orthology (KO) > Brite Hierarchies > Protein families: signaling and cellular processes > Two-component system
- Enzymes > 2. Transferases > 2.7  Transferring phosphorus-containing groups > 2.7.13  Protein-histidine kinases > 2.7.13.3  histidine kinase
- Protein kinases > Histidine kinases > LytTR family [OT]
- Two-component system > LytTR family > AlgZ-AlgR (alginate production)

Genes in model organisms
- Pseudomonas aeruginosa PAO1: algZ

Cross-references
- COG: COG2972
- GO: 0000155

References
- Leech AJ et al. The NtrC family regulator AlgB, which controls alginate biosynthesis in mucoid Pseudomonas aeruginosa, binds directly to the algD promoter. J Bacteriol 190:581-9 (2008) doi:10.1128/JB.01307-07
- Cody WL et al. Pseudomonas aeruginosa AlgR controls cyanide production in an AlgZ-dependent manner. J Bacteriol 191:2993-3002 (2009) doi:10.1128/JB.01156-08
- Morici LA et al. Pseudomonas aeruginosa AlgR represses the Rhl quorum-sensing system in a biofilm-specific manner. J Bacteriol 189:7752-64 (2007) doi:10.1128/JB.01797-06
